SynGO synapse annotation of Calb1
Organism: Rattus norvegicus
Type: Gene Ontology causal activity model
Rationale: Prior knowledge (PMID:12176979): IMPA1 (myo-inositol monophosphatase, IMPase) is an enzyme of the inositol-1,4,5-trisphosphate signaling cascade that is activated by the Ca2+-binding protein calbindin D28k (CB). Using FRAP technique the paper shows that the CB interacts with IMPase in dendritic spines of cerebellar Purkinje, implying that both proteins localise there. 09/10/2017 Pim - In in order to track CB translocaltion. this protein is of rat species ("Rat recombinant CB expressed ...").. Experimental description: CB protein is of rat species ("Rat recombinant CB expressed ...").
Gene products: Calb1

Annotated activities:
1. activity of Calb1 [fluorescence recovery after photobleaching, microscopy, over expression analysis: PMID 15809430]
   occurs in: postsynapse (part of cerebellum) [PMID 15809430]